Relations of Homo sapiens MHENCR in Comparative Toxicogenomics Database, through Pathway Commons

MHENCR is affected by acrylamide [PMID 32763439]; leflunomide [PMID 28988120].